DUSP3 (dual specificity phosphatase 3)
Homo sapiens, DEPOD

Protein substrates and sites (13):
- EGFR (epidermal growth factor receptor): Tyr-1016 VDADEyLIPQQ (in vitro and in vivo); PMID 21262974, 1281549
- CSN1S1 (casein alpha s1): (in vitro); PMID 1281549
- MAPK14 (mitogen-activated protein kinase 14): (in vivo); PMID 12204117
- STAT5A (signal transducer and activator of transcription 5A): (in vitro and in vivo); PMID 17785772
- MAPK9 (mitogen-activated protein kinase 9): (in vitro and in vivo); PMID 11971192
- MAPK3 (mitogen-activated protein kinase 3): Tyr-204 GFLTEyVATRW (in vitro and in vivo); PMID 10224087
- MAPK8 (mitogen-activated protein kinase 8): (in vitro and in vivo); PMID 12204117, 11971192
- INSR (insulin receptor): (in vitro); PMID 1281549
- CSN2 (casein beta): (in vitro); PMID 1281549
- ERBB2 (erb-b2 receptor tyrosine kinase 2): Tyr-877, Tyr-1221 IDETEyHADGG, AFDNLyYWDQD (in vitro and in vivo); PMID 21262974
- PDGFRB (platelet derived growth factor receptor beta): (in vitro); PMID 1281549
- FGFR2 (fibroblast growth factor receptor 2): (in vitro); PMID 1281549
- MAPK1 (mitogen-activated protein kinase 1): Tyr-187 GFLTEyVATRW (in vitro and in vivo); PMID 10224087
